Pathway: L-rhamnose metabolism
Organism: Escherichia coli (strain SMS-3-5 / SECEC)

Class: Carbohydrate metabolism

Member: L-rhamnose mutarotase, gene rhaM (EcSMS35_4292), UniProt B1LMU1, EC 5.1.3.32
  alpha-L-rhamnose = beta-L-rhamnose [RHEA:25584]
  Location: Cytoplasm
  Function: Involved in the anomeric conversion of L-rhamnose.
  Evidence for the pathway: by sequence model
